L-Djenkolic acid
KEGG compound C08275
Also called: Djenkolic acid

## Properties
* Formula: C7H14N2O4S2
* Exact mass: 254.0395
* Mol weight: 254.33

## Cross-references
* CAS: 498-59-9
* PubChem: 10473
* ChEBI: 6211
* KNApSAcK: C00001356
* NIKKAJI: J28.556K
